Type: protein
Organism: Homo sapiens

Targets:
- [this protein] down-regulates the activity of STAT1 (indirect). PMID 17596301
- [this protein] down-regulates the activity of KPNA2 by relocalization. PMID 17596301
- [this protein] down-regulates the activity of KPNB1 by relocalization. PMID 17596301

Regulator: ORF6
Identifier: Q19QW5